# HTT mutation
KEGG variant 3064v1, Homo sapiens
Type: 
Gene: HTT  huntingtin

Variations
  mutations; OmimVar: 613004

Networks
  Huntington disease (nt06461)
  Pathways of neurodegeneration (nt06466)

Diseases
  Huntington disease (H00059)

Drugs that target it
  Tominersen (DG03151): D12012 D12013

References
  Caron NS et al. Huntington Disease GeneReviews (1993)
